One subsystem of OptFlux repository model Nmb_iTM560, a genome-scale metabolic model of an organism that the file does not name: 3 reactions and 2 genes.
The model file names no subsystems; reactions are grouped by the subsystem or pathway that their identifiers have in BiGG, VMH, KEGG or MetaCyc, so a group may be only a fragment of its pathway.

1. Glycerate kinase, EC 2.7.1.31
   ATP C10H12N5O13P3 + glyc_R => 3-Phospho-D-glycerate + ADP C10H12N5O10P2 + H+  (cytosol)
   Genes: NMB1268

2. Glycolate dehydrogenase (NAD), EC 1.1.1.26, 1.1.1.29, 1.1.1.79
   Glyoxylate + NADH => Glycolate C2H3O3 + NAD+  (cytosol)
   Genes: NMB0029

3. Glycolate dehydrogenase (NADP), EC 1.1.1.79
   Glyoxylate + NADPH => Glycolate C2H3O3 + NADP+  (cytosol)
   Genes: NMB0029

Subsystem: Glyoxylate Metabolism